1,3-dichlorobenzene degradation (MetaCyc pathway; reactions matched in BKMS-react)

- chlorobenzene dihydrodiol dehydrogenase (EC 1.3.1.119): 3,5-dichlorobenzene cis-dihydrodiol + NAD+ = 3,5-dichlorocatechol + NADH + H+
   note: natural substrates
   ids: MetaCyc RXN-9854; BRENDA BS444673
- chlorobenzene dioxygenase (EC 1.14.12.26): 1,3-dichlorobenzene + dioxygen + NADH + H+ = (1R,2S)-3,5-dichlorocyclohexa-3,5-diene-1,2-diol + NAD+
   note: natural substrates
   ids: MetaCyc RXN-9853
Gene names in square brackets are Swiss-Prot proteins with that EC number.